Microglia-derived IL-1B contributes to axon development disorders and synaptic deficit through p38-MAPK signal pathway in septic neonatal rats
Microglia-derived IL-1β contributes to axon development disorders and synaptic deficit through p38-MAPK signal pathway in septic neonatal rats. Qianpeng Han, et al. J Neuroinflammation. 2017;14:52. PMC5348817, Fig. 11

TOCI. An illustration demonstrates the cellular and molecular events associated with PWMD in the septic developing brain. Microglia are activated after LPS intraperitoneal injection and release proinflammatory cytokine IL-1β, which inhibits the generation of NFL, NFM, and NFH in the axon through its IL-1R1 via p38-MAPK signaling pathway. This suppresses axon development and contributes to axonal hypomyelination in septic neonatal brain. Moreover, the synaptogenesis of neurons involved in this process is ultimately affected

Candidate Homo sapiens genes, from OCR of the figure and alias matching: IRF6, MAPK14, IL18, MAPK13, MAPK1, MAPK12, MAPK11, MAPK8, NEFL, MAPK3, MAPK10, MAPK9
